Pathway: trans-cinnamate biosynthesis
Organism: Oryza sativa subsp. japonica (Rice)

Class: Phenylpropanoid metabolism

Sub-pathway: trans-cinnamate from L-phenylalanine
Step 1 of 1: Phenylalanine ammonia-lyase, gene PAL (Os02g0626100), UniProt P14717, EC 4.3.1.24
  L-phenylalanine = (E)-cinnamate + NH4(+) [RHEA:21384]
  Location: Cytoplasm
  Evidence for the pathway: curator inference
Step 1 of 1: Phenylalanine ammonia-lyase, gene ZB8 (Os02g0627100), UniProt Q0DZE0, EC 4.3.1.24
  L-phenylalanine = (E)-cinnamate + NH4(+) [RHEA:21384]
  Location: Cytoplasm
  Function: This is a key enzyme of plant metabolism catalyzing the first reaction in the biosynthesis from L-phenylalanine of a wide variety of natural products based on the phenylpropane skeleton.
  Evidence for the pathway: curator inference
